Iatrogenic interference with the initiation of antifungal immunity
The Hidden Cost of Modern Medical Interventions: How Medical Advances Have Shaped the Prevalence of Human Fungal Disease. Callum Clark, et al. Pathogens. 2019 Jun;8(2):45. PMC6631793, Figure 1

Iatrogenic interference with the initiation of antifungal immunity. Pathogen-associated molecular patterns (PAMPs) in the fungal cell wall (e.g., β-glucan) are detected by pattern recognition receptors (PRRs) on the plasma membranes of host phagocytes (e.g., Dectin-1). This initiates Syk-dependent assembly of the CBM (CARD9-BCL10-MALT1) signalosome, leading to NF-κB activation, mitogen-activated protein kinase (MAPK) signalling and a calcium flux, resulting in antifungal cellular responses. Treatments for comorbidities, such as anti-cancer therapies plus antibiotics, can interfere with this fungal detection pathway, as highlighted by red inhibitory arrows. Syk, spleen tyrosine kinase; CARD9, caspase recruitment domain-containing protein 9; MALT1, mucosa associated lymphoid tissue translocation protein 1; BCL10, B-cell lymphoma 10; IL, interleukin; Th, T helper; MAF, macrophage-activating factor; ROS, reactive oxygen species; NFκB, nuclear factor kappa B.

Candidate Homo sapiens genes, from OCR of the figure and alias matching: SYK, MALT1, CARD9, BCL10, BTK, CS, IFNG, CXCR1, MAF
